acetylbritannilatone
Homo sapiens, Comparative Toxicogenomics Database, MeSH C487680

Acetylbritannilatone analog results in increased expression of mRNA:
- BAX, BBC3, CDKN1A, FAS, PMAIP1 (PMID 27262408)

Acetylbritannilatone analog results in increased expression of protein:
- BAX, CDKN1A, H2AX, KLF4, TP53 (PMID 27262408)

Acetylbritannilatone analog results in decreased expression of protein:
- BCL2, CCNE1, CDK4 (PMID 27262408)

Acetylbritannilatone analog results in increased activity of protein:
- CASP3, CASP8, CASP9 (PMID 27262408)

Acetylbritannilatone analog results in increased phosphorylation of protein:
- BCL2, BID (PMID 27262408)

Acetylbritannilatone analog results in increased cleavage of protein:
- PARP1 (PMID 27262408)

Interactions in context:
- TP53 protein affects the reaction [acetylbritannilatone analog results in increased expression of BAX mRNA] (PMID 27262408)
- TP53 protein affects the reaction [acetylbritannilatone analog results in increased expression of BBC3 mRNA] (PMID 27262408)
- benzyloxycarbonyl-valyl-alanyl-aspartic acid analog inhibits the reaction [acetylbritannilatone analog results in increased activity of CASP3 protein] (PMID 27262408)
- TP53 protein affects the reaction [acetylbritannilatone analog results in increased activity of CASP3 protein] (PMID 27262408)
- benzyloxycarbonyl-valyl-alanyl-aspartic acid analog inhibits the reaction [acetylbritannilatone analog results in increased activity of CASP8 protein] (PMID 27262408)
- TP53 protein affects the reaction [acetylbritannilatone analog results in increased activity of CASP8 protein] (PMID 27262408)
- benzyloxycarbonyl-valyl-alanyl-aspartic acid analog inhibits the reaction [acetylbritannilatone analog results in increased activity of CASP9 protein] (PMID 27262408)
- TP53 protein affects the reaction [acetylbritannilatone analog results in increased activity of CASP9 protein] (PMID 27262408)
- TP53 protein affects the reaction [acetylbritannilatone analog results in increased expression of CDKN1A mRNA] (PMID 27262408)
- TP53 protein affects the reaction [acetylbritannilatone analog results in increased expression of FAS mRNA] (PMID 27262408)
- benzyloxycarbonyl-valyl-alanyl-aspartic acid analog inhibits the reaction [acetylbritannilatone analog results in increased cleavage of PARP1 protein] (PMID 27262408)
- TP53 protein affects the reaction [acetylbritannilatone analog results in increased cleavage of PARP1 protein] (PMID 27262408)
- TP53 protein affects the reaction [acetylbritannilatone analog results in increased expression of PMAIP1 mRNA] (PMID 27262408)

Effects on cell and tissue processes:
- acetylbritannilatone analog results in increased apoptotic process, in Larynx, Cell Line, Tumor (PMID 27262408)
- acetylbritannilatone analog results in increased apoptotic process, in HL-60 Cells (PMID 27262408)
- benzyloxycarbonyl-valyl-alanyl-aspartic acid analog inhibits the reaction [acetylbritannilatone analog results in increased apoptotic process], in Larynx, Cell Line, Tumor (PMID 27262408)
- acetylbritannilatone analog results in decreased cell population proliferation, in Larynx, Cell Line, Tumor (PMID 27262408)
- acetylbritannilatone analog results in decreased cell population proliferation, in HL-60 Cells (PMID 27262408)
- TP53 protein affects the reaction [acetylbritannilatone analog results in decreased cell population proliferation], in Larynx, Cell Line, Tumor (PMID 27262408)
- acetylbritannilatone analog results in increased negative regulation of mitotic cell cycle, in Larynx, Cell Line, Tumor (PMID 27262408)
- acetylbritannilatone analog results in increased negative regulation of mitotic cell cycle, in HT29 Cells (PMID 27262408)
- benzyloxycarbonyl-valyl-alanyl-aspartic acid analog inhibits the reaction [acetylbritannilatone analog results in increased negative regulation of mitotic cell cycle], in Larynx, Cell Line, Tumor (PMID 27262408)
